Pro‐inflammatory signals induce 20A‐HSD expression in myometrial cells: A key mechanism for local progesterone withdrawal
Pro‐inflammatory signals induce 20α‐HSD expression in myometrial cells: A key mechanism for local progesterone withdrawal. Lubna Nadeem, et al. J Cell Mol Med. 2021 Jul;25(14):6773-6785. PMC8278114, F6

Schematic representation of putative molecular mechanism by which different inflammatory stimuli regulate P4 withdrawal and myometrial activation. 20α‐HSD expression is up‐regulated in myometrium in response to 1) infection (LPS), which activates the NF‐кB transcription factor and mediates its nuclear translocation through phosphorylation and subsequent degradation of IκBα in TLR4/MyD88/TRAF‐dependent pathway, or 2) inflammatory stimuli (TPA), which mediate phosphorylation, activation and translocation of AP‐1 factors via PKC/PI3K pathways. Up‐regulation of 20α‐HSD expression causes decrease of P4 levels and induces transcription of CAPs (such as GJA1/Cx43), resulting in enhanced myometrial cell connectivity through the formation of gap junction channels, activation of myometrium and labour onset. The inflammatory signals (LPS and TPA) generate a secondary response via secretion of multiple cytokines and chemokines by myometrial cells to elicit autocrine and paracrine positive feedback loop, thereby amplifying the inflammatory response. Lipopolysaccharide (LPS), 12‐O‐tetradecanoylphorbol‐13‐acetate (TPA), 20alpha hydroxysteroid dehydrogenase (20α‐HSD), nuclear factor‐κB (NF‐кB), activator protein 1 (AP‐1), inhibitor of nuclear factor kappa B (IкBα), Toll‐like receptor 4 (TLR4), myeloid differentiation primary response protein (MyD88), tumour necrosis factor receptor (TNFR)–associated factor 6 (TRAF6), protein kinase C (PKC), phosphoinositide 3‐kinase (PI3K), progesterone (P4), contraction‐associated proteins (CAPs). Note that this figure was created with Biorender.com

Automatic matches of the figure's words to Homo sapiens gene names (unchecked): TRAF6, MYD88, TLR4, JUN, FOS, CAPS
Automatic matches of the figure's words to Mus musculus gene names (unchecked): Traf6, Myd88, Jun, Fos
